Mitochondrial roles in health and disease
Role of Mitofusins and Mitophagy in Life or Death Decisions. Mariana Joaquim, et al. Front Cell Dev Biol. 2020;8:572182. PMC7539839, F1

Mitochondrial roles in health and disease. (A) Despite the presence of an own DNA in the mitochondrial matrix (mtDNA), most mitochondrial proteins are imported from the cytosol by two translocase complexes: the translocase of the outer membrane (TOM) and the translocase of the inner membrane (TIM). Mitochondria are hubs for several cellular processes, such as iron-sulfur clusters (Fe-S) assembly, metabolite oxidation by the tricarboxylic acid (TCA) cycle and ATP production via the oxidative phosphorylation chain (OXPHOS). Further, mitochondrial proximity to the endoplasmic reticulum (ER) regulates calcium (Ca2+) buffering and phospholipid synthesis, e.g., cardiolipin (CL) and phosphatidylethanolamine (PE) from their ER precursors phosphatidic acid (PA), and phosphatidylserine (PS), respectively. ER-mitochondrial contacts also regulate mitochondrial fission, by facilitating the recruitment of DRP1 to the mitochondria. In turn, mitochondrial fusion requires the mitofusins MFN1 and MFN2 at the OM and OPA1 at the IM. (B) Mitochondrial function is kept in check by mitophagy, a quality control mechanism. Mitophagy can occur dependently or independently of ubiquitin. The canonical ubiquitin-dependent PINK1/Parkin pathway initiates with the accumulation of the kinase PINK1 at the OM, which recruits the E3 ligase Parkin. Ubiquitylation (U) of several OMM substrates (S) by Parkin and additional phosphorylation (P) of ubiquitin and Parkin generates a positive feedback loop increasing Parkin activity. The ubiquitin chains formed on OM substrates bind to the lipidated autophagosome receptor LC3, via receptors proteins (R). Mitochondria are then surrounded and engulfed by the autophagosome, which finally fuses with the lysosome for degradation. The ubiquitin-independent mitophagy only requires the recognition of OM substrates (S) by lipidated LC3 directly via mitochondrial receptors (R). (C) Mitochondria are directly involved in the initiation of apoptosis via the intrinsic apoptotic pathway. In this pathway, intrinsic death stimuli induce permeabilization of the OM by oligomerization of the pro-apoptotic BCL-2 proteins BAX and BAK. Apoptotic molecules such as cytochrome c (c) are release form the IMS, activating the apoptotic complex apoptosome. This complex is able to cleaved and thereby activate initiator caspases which, in turn, activate effector caspases.

Candidate Homo sapiens genes, from OCR of the figure and alias matching: MFN1, MFN2, OPA1, FES, PINK1
